ADGRG2 (G protein-coupled receptor 64)
Signalling relations curated in SPIKE. Organism: Homo sapiens.

- Member of: Adhesion GPCRs (family)